SPATA2: innate immunity interactions
Curated in InnateDB. Organism: Homo sapiens.

- APP physically associates with SPATA2 (physical association). protein array, PMID 21832049